CMP-3-deoxy-D-manno-octulosonate biosynthesis in Pasteurella multocida (strain Pm70)

Class: Nucleotide-sugar biosynthesis

Sub-pathway: CMP-3-deoxy-D-manno-octulosonate from 3-deoxy-D-manno-octulosonate and CTP
Step 1 of 1: 3-deoxy-manno-octulosonate cytidylyltransferase, gene kdsB (PM0858), UniProt P57883, EC 2.7.7.38
  3-deoxy-alpha-D-manno-oct-2-ulosonate + CTP = CMP-3-deoxy-beta-D-manno-octulosonate + diphosphate [RHEA:23448]
  Location: Cytoplasm
  Evidence for the pathway: by sequence model
